Cabozantinib
KEGG drug group DG01670

Class:
  Antineoplastic
  DG01918  Tyrosine kinase inhibitor
  DG01917  Receptor tyrosine kinase inhibitor
  Metabolizing enzyme substrate
  DG01633  CYP3A/CYP3A4 substrate

Members:
  D10062  Cabozantinib (USAN)
  D10095  Cabozantinib s-malate (USAN); Cabozantinib malate (JAN)  <JP/US>
  D13256  Cabozantinib laurylsulfate (USAN)  <US>

Comment:
  ATC code: L01EX07
